MNXR124051: pseudouridine:proton symport

Reaction: PMF [side 1] + pseudouridine [side 1] = PMF [side 2] + pseudouridine [side 2]
Mass and charge balanced. Transport between compartments.
Compounds:
- PMF (MNXM01; mnx:PMF), H, charge 1, SMILES [H+]
- pseudouridine (MNXM1094063; chebi:17802), C9H12N2O6, charge 0, SMILES O=C1NC=C([C@@H]2O[C@H](CO)[C@@H](O)[C@H]2O)C(=O)N1

The same reaction in each source database:
- MetaCyc TRANS-RXN0-538 (pseudouridine:proton symport): pseudouridine [outside] + H+ [outside] => pseudouridine [inside] + H+ [inside]
- ModelSEED rxn44358 (pseudouridine:proton symport): H+ [outside] + Pseudouridine [outside] = H+ [inside] + Pseudouridine [inside]
